Insulin signaling and type 1 diabetes mellitus pathways
GeneDive: A gene interaction search and visualization tool to facilitate precision medicine. Paul Previde, et al. Pac Symp Biocomput. 2018;23:590-601. PMC5807065, F4

Comparison of partial network overlap of two gene sets. Genes in the insulin signaling pathway set are colored blue. Genes with both colors belong to both sets. Left: Genes in the Type 2 diabetes mellitus pathway are pink. Right: Genes in the Type 1 diabetes mellitus pathway are pink.

Candidate Homo sapiens genes, from OCR of the figure and alias matching: FOXO1, SOCS2, TNF, IL2, SOCS1, AKT2, SOCS3, PRKACA, RS1, IRS1
